2-Aminopurine
organism not stated, Comparative Toxicogenomics Database, MeSH D015075

Interactions in context:
- 2-Aminopurine inhibits the reaction [PRL protein results in increased expression of CSN1S1 mRNA] (PMID 8472863)

Effects on cell and tissue processes:
- 2-Aminopurine inhibits the reaction [TNF results in increased cellular senescence], in Bile Ducts, Epithelial Cells (PMID 18608517)
- 2-Aminopurine inhibits the reaction [TNF results in increased response to oxidative stress], in Bile Ducts, Epithelial Cells (PMID 18608517)
